mRNA decay by 3' to 5' exoribonuclease

Organism: Homo sapiens
Source: Reactome R-HSA-429958; GO: nuclear-transcribed mRNA catabolic process, deadenylation-dependent decay (GO:0000288)

Part of: Deadenylation-dependent mRNA decay

The degradation of mRNA from 3' to 5' occurs in two steps. First, the exosome exoribonuclease complex binds the 3' end of the oligoadenylated mRNA and hydrolyzes it from 3' to 5', yielding ribonucleotides having 5'-monophosphates, until a capped oligoribonucleotide remains. Second, the scavenging decapping enzyme DCPS hydrolyzes the 7-methylguanosine cap.
Evidence (PubMed): 14749774, 16141059, 15475613, 11283721, 17245413, 19239894

Steps in order:

Reaction 1: Exosome Complex hydrolyzes mRNA by 3' to 5' exoribonuclease digestion
The exosome complex hydrolyzes capped, deadenylated mRNA from 3' to 5' and yields ribonucleotides having 5'-monophosphates. In yeast the Ski2-Ski3-Ski8 complex assists degradation by the exosome complex, however little is known about the function of the homologous Ski complex in mammals. Although many exosomal components contain exonuclease signatures, only two components have been shown to degrade RNA. Rrp6/PMSCL-100 has been shown to be involved in the 3’-5’ decay of nuclear mRNAs in yeast. Rrp6 may also function in the absence of the core exosomal components. The Rrp44/dDis3 component of the core exosome has been shown to possess both 3’-5’ exonuclease activity along with endonuclease activity via its PIN domain.
Inputs: mature mRNA (eukaryotic, capped and deadenylated) + H2O
Outputs: AMP + capped oligoribonucleotide + CMP + UMP + GMP
Compartment: cytosol
Catalyst: Exosome:SKI complex, 3'-5'-RNA exonuclease activity (active unit: DIS3) (EC 3.1.13)
Where:
  CMP = cytidine 5'-monophosphate(2-)
  UMP = uridine 5'-monophosphate(2-)
  GMP = guanosine 5'-monophosphate(2-)
  Exosome:SKI complex = complex of HBS1L, Exosome Complex, SKI complex
  Exosome Complex = complex of DIS3, EXOSC3, EXOSC2, EXOSC1, Exosome Ring Hexamer
  Exosome Ring Hexamer = complex of EXOSC6, EXOSC4, EXOSC7, EXOSC5, EXOSC8(1-276), EXOSC9
  SKI complex = complex of TTC37 (SKIC3), SKIV2L (SKIC2), 2 WDR61 (SKIC8)
Evidence (PubMed): 17545563, 14749774, 19060886, 19225159, 16141059, 15475613, 11283721, 17245413, 19239894, 17174896, 15231747
Follows, from another pathway: PARN deadenylates mRNA (in Deadenylation of mRNA); CCR4-NOT complex deadenylates mRNA (in Deadenylation of mRNA)
Followed by: step 2

Reaction 2: DCPS scavenges the 7-methylguanosine cap of mRNA
The scavenging nuclease DCPS hydrolyzes the triphosphate bond between the 7-methylguanosine cap and the remaining oligoribonucleotide body of the mRNA. The products are 7-methylguanosine 5'-monophosphate and an oligoribonucleotide with a 5'-diphosphate.
Inputs: capped oligoribonucleotide + H2O
Outputs: oligoribonucleotide with a 5'-diphosphate + 7MGMP
Compartment: cytosol
Catalyst: DCPS, RNA exonuclease activity
Where:
  7MGMP = 7-methylguanosine 5'-phosphate(1+)
Evidence (PubMed): 14749774, 18441014, 15273322, 16141059, 15475613, 15068804, 11283721, 15769464, 17245413, 19239894
Followed by: step 3

Reaction 3: NT5C3B hydrolyses 7MGP to 7MG
Cytosolic 7-methylguanosine phosphate-specific 5'-nucleotidase (NT5C3B) specifically hydrolyses N(7)-methylguanosine monophosphate (7MGMP) to 7-methylguanosine (7MG) and inorganic phosphate (Pi). 7MGP is a modified nucleotide byproduct of mRNA turnover and requires degradation as its incorporation into nucleic acids is undesirable (Buschmann et al. 2013).
Inputs: 7MGMP + H2O
Outputs: 7MG + Pi
Compartment: cytosol
Catalyst: NT5C3B, 5'-nucleotidase activity (EC 3.1.3.5)
Where:
  7MG = 7-methylguanosine
Evidence (PubMed): 23223233

Participating genes (16): DCPS, DIS3, EXOSC1, EXOSC2, EXOSC3, EXOSC4, EXOSC5, EXOSC6, EXOSC7, EXOSC8, EXOSC9, HBS1L, NT5C3B, SKIC2, SKIC3, SKIC8